adenosine deoxyribonucleotides de novo biosynthesis
Source: HumanCyc, through Pathway Commons. Organism: Homo sapiens.
Genes (11): NME1, NME2, NME2P1, NME3, NME4, NME5, NME6, NME7, RRM1, RRM2, RRM2B
Small molecules (3): ADP(3-); dADP(3-); dATP(4-)
Pathway Commons derived these pairs by rule from the database's reactions. Any PMIDs belong to those reactions, and may not test the pair.

Relations between its molecules:
- Each of NME1, NME2 catalyses a step that precedes the step catalysed by RRM1, RRM2 [PMID 9924799, 14729598, 16376858]; RRM2B [PMID 6997299, 7050910, 8483833, 9924799].
- Each of NME2P1, NME5, NME7 catalyses a step that precedes the step catalysed by RRM1, RRM2 [PMID 16376858]; RRM2B.
- Each of NME3, NME6 catalyses a step that precedes the step catalysed by RRM1, RRM2 [PMID 14729598, 16376858]; RRM2B.
- NME4 catalyses a step that precedes the step catalysed by RRM1, RRM2 [PMID 9098850, 16376858]; RRM2B [PMID 9098850].
- Each of RRM1, RRM2 catalyses a step that precedes the step catalysed by NME1, NME2 [PMID 9924799, 14729598, 16376858]; NME2P1, NME5, NME7 [PMID 16376858]; NME3, NME6 [PMID 14729598, 16376858]; NME4 [PMID 9098850, 9099850, 16376858].
- RRM2B catalyses a step that precedes the step catalysed by NME1, NME2 [PMID 6997299, 7050910, 8483833, 9924799]; NME2P1, NME3, NME5, NME6, NME7; NME4 [PMID 9098850, 9099850].
- ADP(3-) is consumed under control of RRM1, RRM2 [PMID 16376858]; RRM2B.
- dADP(3-) is consumed under control of NME1, NME2 [PMID 1851158, 3026468, 7050910, 9488696, 9924799, 11277919 and 2 more]; NME2P1, NME3, NME5, NME6, NME7; NME4 [PMID 3026468, 9098850, 9099850, 9488696, 10799505, 18635542].
- ADP(3-) is used to produce dADP(3-) [PMID 1851158, 9488696, 10799505, 11277919, 12972261, 13211603 and 1 more].
- dADP(3-) is used to produce dATP(4-) [PMID 1009117, 1851158, 3026468, 7050910, 7154942, 8024690 and 10 more].
- Each of NME1, NME2 controls production of dATP(4-) [PMID 1851158, 3026468, 7050910, 9488696, 9924799, 11277919 and 2 more].
- Each of NME2P1, NME3, NME5, NME6, NME7 controls production of dATP(4-).
- NME4 controls production of dATP(4-) [PMID 3026468, 9098850, 9099850, 9488696, 10799505, 18635542].
- Each of RRM1, RRM2 controls production of dADP(3-) [PMID 14729598, 16376858].
- RRM2B controls production of dADP(3-).
- Found in complexes with one another: RRM1, RRM2 [PMID 14681455, 18997010, 24600515].
- Found in complexes with one another: RRM1, RRM2B [PMID 14681455, 18997010, 24600515].
- Found in complexes with one another: NME1, NME2.